ethylbenzene hydroxylase
Rhea reaction RHEA:17897

Enzyme classification: EC 1.17.99.2, ethylbenzene hydroxylase
Equation: ethylbenzene + A + H2O = (S)-1-phenylethanol + AH2
Left side:
- ethylbenzene: CHEBI:16101; formula C8H10, charge 0; SMILES CCc1ccccc1
- A [hydrogen acceptor]: CHEBI:13193; formula R, charge 0; SMILES *
- H2O [water]: CHEBI:15377; formula H2O, charge 0; SMILES O
Right side:
- (S)-1-phenylethanol: CHEBI:16346; formula C8H10O, charge 0; SMILES C[C@H](O)c1ccccc1
- AH2 [hydrogen donor]: CHEBI:17499; formula H2R, charge 0; SMILES [H]*[H]
Reaction SMILES (left to right): CCC1=CC=CC=C1.*.[H]O[H]>>C[C@H](O)C1=CC=CC=C1.[H]*[H]
Status: approved, chemically balanced.
Gene Ontology function: GO:0018693 ethylbenzene hydroxylase activity
Cross-references: MetaCyc RXN-1301; KEGG R05745

Literature: PMID:11294876, PMID:11443088
